Secoisolariciresinol dehydrogenase (UniProt Q94KL7, HMDBP13708)

Organism: Forsythia x intermedia
EC: 1.1.1.331
Specific function: Oxidoreductase involved in lignan biosynthesis. Catalyzes the stereospecific conversion of (-)-secoisolariciresinol to (-)-matairesinol via a lactol intermediate.

Associated metabolites:
Lignan

Gene Ontology:
Biological process: lignan biosynthetic process
Molecular function: (-)-secoisolariciresinol dehydrogenase activity

References:
PMID 11278426